EC 3.1.3.6, 3'-nucleotidase (SABIO-RK enzyme)
Other names: 3'-ribonucleotide phosphohydrolase; 3'-mononucleotidase; 3'-phosphatase; 3'-ribonucleotidase
Class: Hydrolases > Acting on ester bonds > Phosphoric monoester hydrolases

Reactions measured:
- H2O + Adenosine 3'-phosphate <-> Phosphate + Adenosine
- H2O + Guanosine 3'-phosphate <-> Phosphate + Guanosine
- H2O + Uridine 3'-phosphate <-> Phosphate + Uridine
- H2O + Cytidine 3'-phosphate <-> Phosphate + Cytidine